(R)-pantothenate biosynthesis in Pseudomonas putida (strain ATCC 700007 / DSM 6899 / JCM 31910 / BCRC 17059 / LMG 24140 / F1)

Class: Cofactor biosynthesis

Sub-pathway: (R)-pantoate from 3-methyl-2-oxobutanoate
Step 1 of 2: 3-methyl-2-oxobutanoate hydroxymethyltransferase, gene panB (Pput_4564), UniProt A5W974, EC 2.1.2.11
  (6R)-5,10-methylene-5,6,7,8-tetrahydrofolate + 3-methyl-2-oxobutanoate + H2O = 2-dehydropantoate + (6S)-5,6,7,8-tetrahydrofolate [RHEA:11824]
  Cofactors: Mg(2+)
  Location: Cytoplasm
  Function: Catalyzes the reversible reaction in which hydroxymethyl group from 5,10-methylenetetrahydrofolate is transferred onto alpha-ketoisovalerate to form ketopantoate.
  Evidence for the pathway: by sequence model

Sub-pathway: (R)-pantothenate from (R)-pantoate and beta-alanine
Step 1 of 1: Pantothenate synthetase, gene panC (Pput_4565), UniProt A5W975, EC 6.3.2.1
  (R)-pantoate + beta-alanine + ATP = (R)-pantothenate + AMP + diphosphate + H(+) [RHEA:10912]
  Location: Cytoplasm
  Function: Catalyzes the condensation of pantoate with beta-alanine in an ATP-dependent reaction via a pantoyl-adenylate intermediate.
  Evidence for the pathway: by sequence model
